5a,11a-Dehydrochlortetracycline + NADPH + H+ <=> Chlortetracycline + NADP+
KEGG reaction R09194

Equation
5a,11a-Dehydrochlortetracycline + NADPH + H+ <=> Chlortetracycline + NADP+

Comment
NADP:tetracycline (5a,11a)-dehydrogenase
